LYST (lysosomal trafficking regulator)
Signalling relations curated in SPIKE. Organism: Homo sapiens.

Interacts with: YWHAQ (IP) [PMID 16713569]; ATN1 (IP) [PMID 16713569]; HGS (IP) [PMID 16713569]; CSNK2B (IP) [PMID 16713569]